Relations of Homo sapiens SMARCB1 in Comparative Toxicogenomics Database, through Pathway Commons
Pathway Commons computed the links between genes from records about chemicals. Many just mean that two genes share a chemical or a treatment in the cited papers.

SMARCB1 has its expression controlled by CYP3A4 [PMID 33884520].
SMARCB1 has its state changed by OGA.
SMARCB1 is affected by (-)-epigallocatechin 3-gallate [PMID 22079256]; 2,2',5,5'-tetrachlorobiphenyl [PMID 21703328]; 3,3',4,4',5-pentachlorobiphenyl [PMID 21703328]; Arsenic Trioxide [PMID 20458559]; DDE [PMID 27589886]; PCB138 [PMID 21703328]; all-trans-retinoic acid [PMID 33167477]; benzatropine [PMID 34122009]; benzo[a]pyrene [PMID 27901495]; bisphenol A [PMID 31601247]; butan-1-ol [PMID 29432896]; cannabidiol [PMID 34122009]; clozapine [PMID 34122009]; doxorubicin [PMID 29803840]; enzyme inhibitor [PMID 23301498]; fulvestrant [PMID 24169358]; ivermectin [PMID 32959892]; lead(0) [PMID 28903495]; methotrexate [PMID 24449571]; paracetamol [PMID 26690555, 33387578]; potassium chromate [PMID 22079256]; trichostatin A [PMID 28542535]; valproic acid [PMID 19101580, 23179753, 28001369, 29154799].